3,4-Dihydroxymandelaldehyde (cpd03307) in ModelSEED biochemistry

formula C8H8O4, charge 0, mass 168.0; SMILES O=C[C@H](O)c1ccc(O)c(O)c1; InChIKey YUGMCLJIWGEKCK-QMMMGPOBSA-N

Synonyms: (2R)-(3,4-dihydroxyphenyl)(hydroxy)acetaldehyde; (2R)-2-(3,4-dihydroxyphenyl)-2-hydroxyacetaldehyde; (3,4-dihydroxyphenyl)(hydroxy)acetaldehyde; (R)-2-(3,4-dihydroxyphenyl)-2-hydroxyacetaldehyde; (R)-3,4-dihydroxymandelaldehyde; (R)-3,4-dihydroxymandelic aldehyde; (R)-3,4-dihydroxyphenylglycolaldehyde; (R)-alpha,3,4-trihydroxybenzeneacetaldehyde

KEGG C05577; MetaCyc DIHYDROXYPHENYLGLYCOLALDEHYDE; ChEBI 180943, 27852; BiGG 34dhmald

Formed in:
- H2O + O2 + Arterenol => NH3 + H2O2 + 3,4-Dihydroxymandelaldehyde (rxn01836, EC 1.4.3.4)
- H2O + O2 + L-Adrenaline => H2O2 + Methanamine + 3,4-Dihydroxymandelaldehyde (rxn02087, EC 1.4.3.4)
- NAD + 3,4-Dihydroxyphenylethyleneglycol <=> NADH + H+ + 3,4-Dihydroxymandelaldehyde (rxn03333, EC 1.1.1.1)
Consumed in:
- H2O + NAD + 3,4-Dihydroxymandelaldehyde => NADH + 2 H+ + Dihydroxymandelic acid (rxn03335, EC 1.2.1.3, 1.2.1.5)
- H2O + NADP + 3,4-Dihydroxymandelaldehyde => NADPH + 2 H+ + Dihydroxymandelic acid (rxn03336, EC 1.2.1.5)